Organism: Homo sapiens

## Subunits
Plexin-A1 (PLXNA1, UniProt Q9UIW2). Coreceptor for SEMA3A, SEMA3C, SEMA3F and SEMA6D. Necessary for signaling by class 3 semaphorins and subsequent remodeling of the cytoskeleton. Plays a role in axon guidance, invasive growth and cell migration. Class 3 semaphorins bind to a complex composed of a neuropilin and a plexin. The plexin modulates the affinity of the complex for specific semaphorins, and its cytoplasmic domain is required for the activation of down-stream signaling events in the cytoplasm (By similarity).
Ran-binding protein 9 (RANBP9, UniProt Q96S59). May act as an adapter protein to couple membrane receptors to intracellular signaling pathways. May be involved in signaling of ITGB2/LFA-1 and other integrins. Enhances HGF-MET signaling by recruiting Sos and activating the Ras pathway. Involved in activation of androgen and glucocorticoid receptor in the presence of their cognate hormones. Stabilizes TP73 isoform Alpha, probably by inhibiting its ubiquitination, and increases its proapoptotic activity. Inhibits the kinase activity of DYRK1A and DYRK1B. Inhibits FMR1 binding to RNA

Enzyme or complex: PLXNA1-RANBPM complex